Compound: 19,25-Dihydroxycucurbitadienol
KEGG compound C22434

## Properties
* Formula: C30H50O3
* Exact mass: 458.3760
* Mol weight: 458.72

## Reactions
* 19-Hydroxycucurbitadienol + [Reduced NADPH---hemoprotein reductase] + Oxygen <=> 19,25-Dihydroxycucurbitadienol + [Oxidized NADPH---hemoprotein reductase] + H2O (R12834, EC 1.14.14.-)
* 19,25-Dihydroxycucurbitadienol <=> Deacetylcucurbitacin C (R12837)

## Pathways
* Biosynthesis of various alkaloids (map00996)
* Biosynthesis of secondary metabolites (map01110)

## Classification
* Lipids > ST  Sterol lipids > ST01 Sterols > ST0101 Cholesterol and derivatives

## Cross-references
* PubChem: 497619793
